MNXR131193: corrinoid adenosyltransferase

Reaction: adenosylcob(III)alamin + triphosphate = Vitamin B12r + ATP
Not balanced or not checked.
Compounds:
- adenosylcob(III)alamin (MNXM1104551; chebi:18408), C72H100CoN18O17P, charge 0, SMILES CC1=CC2=C(C=C1C)[N+]1=CN2[C@H]2O[C@H](CO)[C@@H](OP(=O)([O-])O[C@H](C)CNC(=O)CC[C@@]3(C)C4=C(C)C5=[N+]6C(=CC7=[N+]8C(=C(C)C9=[N+]%10[C@@](C)([C@@H]([C@@H]3CC(N)=O)N4[Co-3]168%10C[C@H]1O[C@@H](N3C=NC4=C3N=CN=C4N)[C@H](O)[C@@H]1O)[C@@](C)(CC(N)=O)[C@@H]9CCC(N)=O)[C@@](C)(CC(N)=O)[C@@H]7CCC(N)=O)C(C)(C)[C@@H]5CCC(N)=O)[C@H]2O
- triphosphate (MNXM332; chebi:18036), O10P3, charge -5, SMILES O=P([O-])([O-])OP(=O)([O-])OP(=O)([O-])[O-]
- Vitamin B12r (MNXM1104738; seedM:cpd00423), C62H87CoN13O14P, charge -1, SMILES CC1=C(C)C=C2C(=C1)N1C=[N+]2[C@H]2O[C@H](CO)[C@@H](OP(=O)([O-])O[C@H](C)CNC(=O)CC[C@@]3(C)C4=C(C)C5=[N+]6C(=CC7=C(CCC(N)=O)[C@](C)(CC(N)=O)C8=C(C)C9=[N+]%10[C@@](C)([C@@H]([C@@H]3CC(N)=O)N4[Co-3]16%10N78)[C@@](C)(CC(N)=O)[C@@H]9CCC(N)=O)C(C)(C)[C@@H]5CCC(N)=O)[C@H]2O
- ATP (MNXM3; chebi:30616), C10H12N5O13P3, charge -4, SMILES NC1=NC=NC2=C1N=CN2[C@@H]1O[C@H](COP(=O)([O-])OP(=O)([O-])OP(=O)([O-])[O-])[C@@H](O)[C@H]1O
EC numbers: 2.5.1.17 (corrinoid adenosyltransferase)

The same reaction in each source database:
- SABIO-RK 12282: ATP + Cob(II)alamin = Triphosphate + Coenzyme B12
